Organism: Methanopyrus kandleri (strain AV19 / DSM 6324 / JCM 9639 / NBRC 100938)

Member: Phosphomethylpyrimidine synthase, gene thiC (MK0106), UniProt Q8TZ33, EC 4.1.99.17
  5-amino-1-(5-phospho-beta-D-ribosyl)imidazole + S-adenosyl-L-methionine = 4-amino-2-methyl-5-(phosphooxymethyl)pyrimidine + CO + 5'-deoxyadenosine + formate + L-methionine + 3 H(+) [RHEA:24840]
  Cofactors: [4Fe-4S] cluster
  Function: Catalyzes the synthesis of the hydroxymethylpyrimidine phosphate (HMP-P) moiety of thiamine from aminoimidazole ribotide (AIR) in a radical S-adenosyl-L-methionine (SAM)-dependent reaction.
  Evidence for the pathway: by sequence model

Sub-pathway: thiamine diphosphate from thiamine phosphate
Step 1 of 1: Thiamine-monophosphate kinase, gene thiL (MK0607), UniProt Q8TXQ3, EC 2.7.4.16
  thiamine phosphate + ATP = thiamine diphosphate + ADP [RHEA:15913]
  Function: Catalyzes the ATP-dependent phosphorylation of thiamine-monophosphate (TMP) to form thiamine-pyrophosphate (TPP), the active form of vitamin B1.
  Evidence for the pathway: by sequence model

Pathway: thiamine diphosphate biosynthesis (cofactor biosynthesis) in Methanopyrus kandleri (strain AV19 / DSM 6324 / JCM 9639 / NBRC 100938).
